Relations of Homo sapiens ANO10 in Comparative Toxicogenomics Database, through Pathway Commons
This database curates links between chemicals and genes. Its gene-to-gene pairs are inferred by rule, often only because both genes are linked to the same chemical, so the cited papers may not show a direct effect.

ANO10 is affected by 2,3,7,8-tetrachlorodibenzodioxine [PMID 20106945, 21632981, 33387578]; Bisphenol B [PMID 34186270]; CGP 52608 [PMID 28238834]; Copper [PMID 20971185]; all-trans-retinoic acid [PMID 33167477]; aristolochic acid A [PMID 33212167]; bisphenol A [PMID 25181051, 29275510, 34186270]; bisphenol F [PMID 34186270]; bortezomib [PMID 20977926]; cadmium atom [PMID 35301059]; calcitriol [PMID 16002434, 21592394]; cisplatin [PMID 27594783]; cyclosporin A [PMID 20106945, 25562108, 27989131]; deguelin [PMID 33512557]; ethanol [PMID 28986285]; fenpyroximate [PMID 33512557]; formaldehyde [PMID 23649840]; isotretinoin [PMID 20436886]; pesticide [PMID 30248838]; picoxystrobin [PMID 33512557]; rotenone [PMID 33512557]; sodium dichromate [PMID 17685462]; testosterone [PMID 21592394, 33359661]; urethane [PMID 28818685]; valproic acid [PMID 29154799].
ANO10 is in a complex with RORA.